Pathway: 7,8-dihydroneopterin triphosphate biosynthesis
Organism: Burkholderia lata (strain ATCC 17760 / DSM 23089 / LMG 22485 / NCIMB 9086 / R18194 / 383)

Class: Cofactor biosynthesis

Sub-pathway: 7,8-dihydroneopterin triphosphate from GTP
Step 1 of 1: GTP cyclohydrolase FolE2 1, gene folE2-1 (Bcep18194_B0317), UniProt Q39AS8, EC 3.5.4.16
  GTP + H2O = 7,8-dihydroneopterin 3'-triphosphate + formate + H(+) [RHEA:17473]
  Function: Converts GTP to 7,8-dihydroneopterin triphosphate.
  Evidence for the pathway: by sequence model
Step 1 of 1: GTP cyclohydrolase FolE2 2, gene folE2-2 (Bcep18194_B2210), UniProt Q393P5, EC 3.5.4.16
  GTP + H2O = 7,8-dihydroneopterin 3'-triphosphate + formate + H(+) [RHEA:17473]
  Function: Converts GTP to 7,8-dihydroneopterin triphosphate.
  Evidence for the pathway: by sequence model
